DNTP (cpd04008) in ModelSEED biochemistry

formula C10H14NO5PS, charge 0, mass 291.0; SMILES CCOP(=S)(OCC)Oc1ccc([N+](=O)[O-])cc1; InChIKey LCCNCVORNKJIRZ-UHFFFAOYSA-N

Synonyms: AATP; Alleron; Aphamite; Aqua 9-Parathion; Aralo; Bladan; Bladen; Diethyl O-p-nitrophenyl phosphorothioate

KEGG C06604; MetaCyc PARATHION

Consumed in:
- H2O + DNTP => H+ + H2S + Paraoxon (rxn03572, EC 1.14.14.1)
- H2O + DNTP => H+ + PNP + DETP (rxn03721, EC 3.1.8.1)
- 6 H+ + DNTP + 6 e- <=> 2 H2O + Aminoparathion (rxn06902)
- DNTP + 3 AH2 <=> 2 H2O + Aminoparathion + 3 A (rxn12007)
- O2 + DNTP + Reduced flavoprotein <=> H2O + S + Paraoxon + Oxidized flavoprotein (rxn13961, EC 1.14.14.1)
- DNTP => Paraoxon (rxn14251, EC 1.14.-.-)
- O2 + DNTP + 2 Reduced flavin <=> H2O + 3 H+ + H2S + Paraoxon + 2 Flavin (rxn57713)